Emodin
organism not stated, Comparative Toxicogenomics Database, MeSH D004642

Emodin results in decreased activity of protein:
- CYP1A1, CYP1A2, CYP2B1 (PMID 22185593)
- CYP3A4 (PMID 22813711)

Emodin analog results in decreased activity of protein:
- CYP1A1, CYP1A2, CYP2B1 (PMID 22185593)

Interactions in context:
- Emodin inhibits the reaction [Tetrachlorodibenzodioxin results in increased activity of AHR protein] (PMID 14646185)
